ACADVL deficiency in beta-oxidation
KEGG network element N00769, Homo sapiens
Type: Variant

[Definition]
Acyl-CoA(n) -- ACADVL*

[Steps]
1) The mutant ACADVL* fails to act on Acyl-CoA(n) (Acyl-CoA).

[Variants]
* 37v1 (ACADVL*)  ACADVL deficiency

[Metabolites]
* Acyl-CoA (C00040)

[Genes]
* ACADVL; acyl-CoA dehydrogenase very long chain (GeneID 37)

[Network maps]
* beta-Oxidation in mitochondria (nt06020)

[Diseases]
* Disorders of mitochondrial fatty-acid oxidation (H00525)
* VLCAD deficiency (H00392)

[References]
* Andresen BS et al. Clear correlation of genotype with disease phenotype in very-long-chain acyl-CoA dehydrogenase deficiency. Am J Hum Genet 64:479-94 (1999) PMID:9973285
